SAV1: innate immunity interactions
Curated in InnateDB. Organism: Homo sapiens.

- SAV1 interacts with ELAVL1 (physical association; SAV1 rna). anti bait coimmunoprecipitation, epithelial cell, cervical cancer cell line, PMID 19322201